Schematic of the proposed function of miR-199a-5p in regulatory T cells (Treg)
Blunted expression of miR-199a-5p in regulatory T cells of patients with chronic obstructive pulmonary disease compared to unaffected smokers. W M Chatila, et al. Clin Exp Immunol. 2014 Jul;177(1):341-352. PMC4089184, Fig. 9

A schematic of the proposed function of miR-199a-5p in regulatory T cells (Treg). Deregulation of miR-199a-5p due possibly to the increased production of reactive oxygen species (ROS) leads eventually to an over-expression of the transforming growth factor (TGF)-β/bone morphogenic protein (BMP) signalling pathway, thus skewing the T cell response to T helper type 1 (Th1) and Th17 cells. As we found a positive correlation between miR-199a-5p expression and age, it is also possible that any of the aberrant ageing mechanisms in chronic obstructive pulmonary disease (COPD) may be involved in the deregulation of miR-199a-5p.

Automatic matches of the figure's words to Homo sapiens gene names (unchecked): GDF5, BMP5, GDF7, TGFB1, GDF1, BMP8B, HIF1A, GDF3, TGFB2, BMP7, ARCN1, BMP10, BMP15, TGFB3, GDF2, BMP4, BMP3, GDF6, NELFCD, BMP6, BMP8A, BMP1, BMP2
